Lead (part 1 of 6)
Mus musculus, Comparative Toxicogenomics Database, MeSH D007854

Lead results in increased expression of mRNA:
- Acaca, Acox1, Cs, Dgat1, Dgat2, Gck, Gpam, Mttp, Ppara, Scd1, Slc27a1, Slc27a2, Slc2a2, Srebf1, Srebf2 (PMID 29529432)
- Amigo2, Cxcl10, Gbp2, Gfap, Ggta1, Lcn2, Serping1, Steap4 (PMID 34742682)
- Il17a, Nos2, Rela, Rorc, Stat3, Tlr2 (PMID 35760230)
- Ctsk, Nfatc1, Pparg (PMID 26518054)
- Gsta1, Nfe2l2, Nqo1 (PMID 16243960)
- Cyp1a1, Hmox1 (PMID 15297030)
- Bace1 (PMID 35426476)
- Chd7 (PMID 26586927)
- Ifng (PMID 33483752)
- Mat2a (PMID 27239543)
- Ptgs2 (PMID 25193092)
- Tardbp (PMID 30371865)

Lead results in decreased methylation of gene:
- Airn, B3gnt2, Blcap, Cdh15, Commd1, Dio3, Gnas, Gnasas1, H13, Igf2r, Impact, Inpp5f, Mcts2, Nnat, Peg13, Plagl1, Runx1, Trappc9, Zdbf2, Zrsr2-ps1 (PMID 38833407)
- Chd7 (PMID 26586927)

Lead results in increased expression of protein:
- App, Bax, Becn1, Il6, Myd88, Tlr4 (PMID 31539617)
- Fas, Fos, Kras (PMID 19727529)
- Rela, Tnf (PMID 26518054)
- Bace1 (PMID 35426476)
- Gfap (PMID 34742682)
- Irf8 (PMID 28973681)
- Mat2a (PMID 27239543)
- Mki67 (PMID 38563870)
- Nqo1 (PMID 18752316)
- Ptgs2 (PMID 25193092)
- Sost (PMID 23086611)

Lead results in decreased expression of mRNA:
- Alpl, Bglap, Col1a1, Ctnnb1, Runx2, Sp7 (PMID 23086611)
- Ogg1, Rad18, Top3a (PMID 22641096)
- Cd14, S100a10 (PMID 34742682)
- Dnmt1, Mecp2 (PMID 27239543)
- Cldn11 (PMID 32232643)
- Gpx3 (PMID 32678766)

Lead results in decreased expression of protein:
- Bcl2, Dlg4, Mme, Sirt1, Snap25 (PMID 31539617)
- Foxp3, Il10, Tgfb1 (PMID 34742682)
- Dnmt1, Mecp2 (PMID 27239543)
- Ctnnb1 (PMID 26518054)
- Ifng (PMID 17164472)
- Th (PMID 21703292)

Lead affects the methylation of gene:
- Actn1, Cdkn1c, Grb10, Kcnq1, Kcnq1ot1, Mafb, Mest, Mir335, Peg10, Sgce (PMID 38833407)

Lead results in increased methylation of gene:
- Adam23, Ampd3, Dact2, Etv6, Peg3, Slc38a4, Sox21, Usp29 (PMID 38833407)

Lead results in increased expression of:
- Cebpa, Cebpb, Cfd, Dkk1, Fabp4, Pparg (PMID 23086611)
- H2 (PMID 17512567)

Lead results in increased activity of protein:
- Casp3 (PMID 19727529)
- Cryz (PMID 15297030)
- Nqo1 (PMID 16243960)

Lead results in decreased expression of:
- Mir124a-1, Mir135a-1, Mir29b-1 (PMID 35426476)

Lead affects the activity of protein:
- Cat (PMID 23424868)
- Gsta2 (PMID 15297030)

Lead results in increased cleavage of protein:
- Casp3 (PMID 31539617)

Lead results in decreased phosphorylation of protein:
- Creb1 (PMID 31539617)

Lead results in increased stability of protein:
- Cyp1a1 (PMID 16093525)

Lead results in decreased activity of protein:
- Eif2ak1 (PMID 17689536)

Lead results in increased phosphorylation of protein:
- Mapt (PMID 31539617)

Lead affects the localization of protein:
- Rela (PMID 26518054)

Interactions in context:
- [lead acetate results in increased abundance of Lead] which results in decreased methylation of ACTN4 intron (PMID 33445541)
- AHR protein promotes the reaction [Lead results in increased activity of CRYZ protein] (PMID 15297030)
- AHR protein promotes the reaction [Lead results in increased activity of GSTA2 protein] (PMID 15297030)
- Lead results in increased activity of [AHR protein binds to ARNT protein] (PMID 16093525)
- [lead acetate results in increased abundance of Lead] which results in increased expression of AKAP1 mRNA (PMID 33445541)
- [[lead acetate results in increased abundance of Lead] co-treated with [sodium arsenite results in increased abundance of Arsenic]] results in decreased expression of ALDOC mRNA (PMID 38157908)
- [lead acetate results in increased abundance of Lead] promotes the reaction [[sodium arsenite results in increased abundance of Arsenic] which results in decreased expression of ALDOC mRNA] (PMID 38157908)
- Dietary Fats promotes the reaction [Lead results in increased expression of AMIGO2 mRNA] (PMID 34742682)
- Lead promotes the reaction [Dietary Fats results in increased expression of AMIGO2 mRNA] (PMID 34742682)
- [lead acetate results in increased abundance of Lead] which results in increased expression of ANK2 mRNA (PMID 33445541)
- [lead acetate results in increased abundance of Lead] which results in decreased methylation of ANO2 exon (PMID 33445541)
- [lead acetate results in increased abundance of Lead] which results in decreased methylation of ANO2 intron (PMID 33445541)
- [lead acetate results in increased abundance of Lead] which results in decreased methylation of ANO2 promoter (PMID 33445541)
- [lead acetate results in increased abundance of Lead] which results in decreased methylation of ANP32A exon (PMID 33445541)
- [lead acetate results in increased abundance of Lead] which results in decreased methylation of ANP32A intron (PMID 33445541)
- fisetin inhibits the reaction [Lead results in increased expression of APP protein] (PMID 31539617)
- [lead acetate results in increased abundance of Lead] which results in increased expression of APP mRNA (PMID 31730887, 32058320)
- [lead acetate results in increased abundance of Lead] which results in increased expression of APP protein (PMID 31730887)
- [lead acetate results in increased abundance of Lead] which results in increased expression of ATG5 mRNA (PMID 33445541)
- [[cupric chloride results in increased abundance of Copper] co-treated with [lead acetate results in increased abundance of Lead]] results in decreased expression of ATP7A protein (PMID 40010429)
- [lead acetate results in increased abundance of Lead] which results in decreased expression of ATP7A protein (PMID 40010429)
- [[cupric chloride results in increased abundance of Copper] co-treated with [lead acetate results in increased abundance of Lead]] results in decreased expression of ATP7B protein (PMID 40010429)
- [lead acetate results in increased abundance of Lead] which results in decreased expression of ATP7B protein (PMID 40010429)
- [lead acetate results in increased abundance of Lead] which results in increased expression of BACE1 mRNA (PMID 31730887)
- [lead acetate results in increased abundance of Lead] which results in increased expression of BACE1 protein (PMID 31730887, 32058320)
- Acetylcysteine inhibits the reaction [[cupric chloride results in increased abundance of Copper] promotes the reaction [[lead acetate results in increased abundance of Lead] which results in increased expression of BAX protein]] (PMID 40010429)
- [cupric chloride results in increased abundance of Copper] promotes the reaction [[lead acetate results in increased abundance of Lead] which results in increased expression of BAX protein] (PMID 40010429)
- fisetin inhibits the reaction [Lead results in increased expression of BAX protein] (PMID 31539617)
- [lead acetate results in increased abundance of Lead] which results in increased expression of BAX protein (PMID 40010429)
- mitoquinone inhibits the reaction [[cupric chloride results in increased abundance of Copper] promotes the reaction [[lead acetate results in increased abundance of Lead] which results in increased expression of BAX protein]] (PMID 40010429)
- [lead acetate results in increased abundance of Lead] which results in decreased methylation of BCAS3 intron (PMID 33445541)
- [[cupric chloride results in increased abundance of Copper] co-treated with [lead acetate results in increased abundance of Lead]] results in increased expression of BCL2 protein (PMID 40010429)
- fisetin inhibits the reaction [Lead results in decreased expression of BCL2 protein] (PMID 31539617)
- [lead acetate results in increased abundance of Lead] which results in increased expression of BCL2 protein (PMID 40010429)
- mitoquinone inhibits the reaction [[[cupric chloride results in increased abundance of Copper] co-treated with [lead acetate results in increased abundance of Lead]] results in increased expression of BCL2 protein] (PMID 40010429)
- [lead acetate results in increased abundance of Lead] which results in decreased expression of BDNF protein (PMID 32058320)
- fisetin promotes the reaction [Lead results in increased expression of BECN1 protein] (PMID 31539617)
- [lead acetate results in increased abundance of Lead] which results in decreased expression of BSG protein (PMID 34508822)
- [Zinc Acetate results in increased abundance of Zinc] inhibits the reaction [[lead acetate results in increased abundance of Lead] which results in decreased expression of BSG protein] (PMID 34508822)
- [lead acetate results in increased abundance of Lead] which results in increased methylation of CAMKK2 intron (PMID 33445541)
- 1,2-bis(2-aminophenoxy)ethane-N,N,N',N'-tetraacetic acid inhibits the reaction [[lead acetate results in increased abundance of Lead] which results in increased cleavage of CASP1 protein] (PMID 36308466)
- [lead acetate results in increased abundance of Lead] which results in increased expression of and results in increased cleavage of CASP1 protein (PMID 36308466)
- N-(1,2,3,5,6,7-hexahydro-S-indacen-4-ylcarbamoyl)-4-(2-hydroxy-2-propanyl)-2-furansulfonamide inhibits the reaction [[lead acetate results in increased abundance of Lead] which results in increased expression of and results in increased cleavage of CASP1 protein] (PMID 36308466)
- Acetylcysteine inhibits the reaction [[cupric chloride results in increased abundance of Copper] promotes the reaction [[lead acetate results in increased abundance of Lead] which results in increased expression of and results in increased cleavage of CASP3 protein]] (PMID 40010429)
- [cupric chloride results in increased abundance of Copper] promotes the reaction [[lead acetate results in increased abundance of Lead] which results in increased expression of and results in increased cleavage of CASP3 protein] (PMID 40010429)
- fisetin inhibits the reaction [Lead results in increased cleavage of CASP3 protein] (PMID 31539617)
- [lead acetate results in increased abundance of Lead] which results in increased cleavage of CASP3 protein (PMID 37397918)
- [lead acetate results in increased abundance of Lead] which results in increased expression of and results in increased cleavage of CASP3 protein (PMID 40010429)
- [[lead chloride results in increased abundance of Lead] co-treated with [sodium arsenite results in increased abundance of Arsenic]] results in increased expression of CASP3 protein (PMID 32179164)
- [[lead chloride results in increased abundance of Lead] which co-treated with methylmercuric chloride] results in increased expression of CASP3 protein (PMID 32179164)
- mitoquinone inhibits the reaction [[cupric chloride results in increased abundance of Copper] promotes the reaction [[lead acetate results in increased abundance of Lead] which results in increased expression of and results in increased cleavage of CASP3 protein]] (PMID 40010429)
- Plant Extracts inhibits the reaction [Lead results in increased activity of CASP3 protein] (PMID 20466044)
- [lead acetate results in increased abundance of Lead] which results in increased cleavage of CASP9 protein (PMID 37397918)
- [lead acetate results in increased abundance of Lead] which results in increased expression of CASP9 mRNA (PMID 37397918)
- [lead acetate results in increased abundance of Lead] promotes the reaction [[Microplastics results in increased abundance of [Polyvinyl Chloride co-treated with Polyethylene]] which results in decreased expression of CAT protein] (PMID 38180308)
- [lead acetate results in increased abundance of Lead] which results in decreased expression of CAT mRNA (PMID 37397918)
- [lead acetate results in increased abundance of Lead] which results in decreased expression of CAT protein (PMID 38180308)
- [[lead chloride results in increased abundance of Lead] co-treated with [sodium arsenite results in increased abundance of Arsenic]] results in increased expression of CAT protein (PMID 32179164)
- [[lead chloride results in increased abundance of Lead] which co-treated with methylmercuric chloride] results in increased expression of CAT protein (PMID 32179164)
- [[Microplastics results in increased abundance of [Polyvinyl Chloride co-treated with Polyethylene]] co-treated with [lead acetate results in increased abundance of Lead]] results in decreased expression of CAT protein (PMID 38180308)
- [Microplastics results in increased abundance of [Polyvinyl Chloride co-treated with Polyethylene]] promotes the reaction [[lead acetate results in increased abundance of Lead] which results in decreased expression of CAT protein] (PMID 38180308)
- Resveratrol affects the reaction [Lead affects the activity of CAT protein] (PMID 23424868)
- Lead results in increased expression of and results in increased secretion of CCL11 protein (PMID 28973681)
- [lead acetate results in increased abundance of Lead] which results in increased methylation of CCL28 intron (PMID 33445541)
- Lead results in increased expression of and results in increased secretion of CCL3 protein (PMID 28973681)
- Lead results in increased expression of and results in increased secretion of CCL4 protein (PMID 28973681)
- Lead results in increased expression of and results in increased secretion of CCL5 protein (PMID 28973681)
- Dietary Fats promotes the reaction [Lead results in decreased expression of CD14 mRNA] (PMID 34742682)
- Lead promotes the reaction [Dietary Fats results in decreased expression of CD14 mRNA] (PMID 34742682)
- [Lead co-treated with IFNG protein] results in decreased expression of CD70 protein (PMID 37436718)
- Quercetin promotes the reaction [Lead results in decreased expression of CLDN11 mRNA] (PMID 32232643)
- [lead acetate results in increased abundance of Lead] which results in decreased expression of CLDN5 protein (PMID 31730887)
- fisetin inhibits the reaction [Lead results in decreased phosphorylation of CREB1 protein] (PMID 31539617)
- [lead acetate results in increased abundance of Lead] which results in decreased expression of and results in decreased phosphorylation of CREB1 protein (PMID 32058320)
- [lead acetate results in increased abundance of Lead] which results in decreased expression of CRX mRNA (PMID 28050121)
- [lead acetate results in increased abundance of Lead] which results in increased methylation of CRYBG1 intron (PMID 33445541)
- Lead inhibits the reaction [Benzo(a)pyrene results in increased expression of CRYZ mRNA] (PMID 15297030)
- Lead inhibits the reaction [beta-Naphthoflavone results in increased expression of CRYZ mRNA] (PMID 15297030)
- Lead inhibits the reaction [Methylcholanthrene results in increased expression of CRYZ mRNA] (PMID 15297030)
- Lead inhibits the reaction [Tetrachlorodibenzodioxin results in increased expression of CRYZ mRNA] (PMID 15297030)
- Lead promotes the reaction [Methylcholanthrene results in increased activity of CRYZ protein] (PMID 15297030)
- Lead promotes the reaction [Tetrachlorodibenzodioxin results in increased activity of CRYZ protein] (PMID 15297030)
- [Lead co-treated with CSF2 protein] results in decreased expression of ITGAX protein (PMID 17512567)
- Lead results in increased expression of and results in increased secretion of CSF2 protein (PMID 28973681)
- [[lead acetate results in increased abundance of Lead] co-treated with [sodium arsenite results in increased abundance of Arsenic]] results in increased expression of CTH mRNA (PMID 38157908)
- [[lead acetate results in increased abundance of Lead] co-treated with [sodium arsenite results in increased abundance of Arsenic]] results in increased expression of CTH protein (PMID 38157908)
- icaritin inhibits the reaction [[lead nitrate results in increased abundance of Lead] which results in decreased expression of and affects the localization of CTNNB1 protein] (PMID 30731080)
- icaritin inhibits the reaction [[lead nitrate results in increased abundance of Lead] which results in decreased expression of CTNNB1 mRNA] (PMID 30731080)
- [lead acetate results in increased abundance of Lead] which results in decreased expression of and results in decreased localization of CTNNB1 protein (PMID 37436718)
- [lead nitrate results in increased abundance of Lead] which results in decreased expression of and affects the localization of CTNNB1 protein (PMID 30731080)
- [lead nitrate results in increased abundance of Lead] which results in decreased expression of CTNNB1 mRNA (PMID 30731080)
- [lead acetate results in increased abundance of Lead] which results in increased expression of CUX1 mRNA (PMID 33445541)
- Dietary Fats promotes the reaction [Lead results in increased expression of CXCL10 mRNA] (PMID 34742682)
- Lead promotes the reaction [Dietary Fats results in increased expression of CXCL10 mRNA] (PMID 34742682)
- [lead acetate results in increased abundance of Lead] which results in decreased expression of CYP11A1 mRNA (PMID 36484981)
- Taurine inhibits the reaction [[lead acetate results in increased abundance of Lead] which results in decreased expression of CYP11A1 mRNA] (PMID 36484981)
- benzyloxycarbonylleucyl-leucyl-leucine aldehyde promotes the reaction [Lead results in increased expression of CYP1A1 mRNA] (PMID 16093525)
- Buthionine Sulfoximine promotes the reaction [Lead inhibits the reaction [Tetrachlorodibenzodioxin results in increased expression of CYP1A1 protein]] (PMID 18078826)
- Buthionine Sulfoximine promotes the reaction [Lead results in increased expression of CYP1A1 mRNA] (PMID 18078826)
- Cycloheximide promotes the reaction [Lead results in increased expression of CYP1A1 mRNA] (PMID 16093525)
- Dactinomycin inhibits the reaction [Lead results in increased expression of CYP1A1 mRNA] (PMID 16093525)
- Lead inhibits the reaction [Benzo(a)pyrene results in increased activity of CYP1A1 protein] (PMID 15297030)
- Lead inhibits the reaction [Benzo(a)pyrene results in increased expression of CYP1A1 mRNA] (PMID 15297030)
- Lead inhibits the reaction [beta-Naphthoflavone results in increased activity of CYP1A1 protein] (PMID 15297030)
- Lead inhibits the reaction [beta-Naphthoflavone results in increased expression of CYP1A1 mRNA] (PMID 15297030)
- Lead inhibits the reaction [Methylcholanthrene results in increased activity of CYP1A1 protein] (PMID 15297030)
- Lead inhibits the reaction [Methylcholanthrene results in increased expression of CYP1A1 mRNA] (PMID 15297030)
- Lead inhibits the reaction [Tetrachlorodibenzodioxin results in increased activity of CYP1A1 protein] (PMID 15297030)
- Lead inhibits the reaction [Tetrachlorodibenzodioxin results in increased expression of CYP1A1 mRNA] (PMID 15297030)
- Lead inhibits the reaction [Tetrachlorodibenzodioxin results in increased expression of CYP1A1 protein] (PMID 18078826)
- Lead promotes the reaction [Tetrachlorodibenzodioxin results in increased expression of CYP1A1 mRNA] (PMID 16093525)
- pyrazolanthrone inhibits the reaction [Lead results in increased expression of CYP1A1 mRNA] (PMID 18078826)
- pyrazolanthrone promotes the reaction [Lead inhibits the reaction [Tetrachlorodibenzodioxin results in increased expression of CYP1A1 protein]] (PMID 18078826)
- pyrrolidine dithiocarbamic acid inhibits the reaction [Lead inhibits the reaction [Tetrachlorodibenzodioxin results in increased expression of CYP1A1 protein]] (PMID 18078826)
- pyrrolidine dithiocarbamic acid inhibits the reaction [Lead results in increased expression of CYP1A1 mRNA] (PMID 18078826)
- Tetradecanoylphorbol Acetate inhibits the reaction [Lead results in increased expression of CYP1A1 mRNA] (PMID 18078826)
- Tetradecanoylphorbol Acetate promotes the reaction [Lead inhibits the reaction [Tetrachlorodibenzodioxin results in increased expression of CYP1A1 protein]] (PMID 18078826)
- U 0126 inhibits the reaction [Lead inhibits the reaction [Tetrachlorodibenzodioxin results in increased expression of CYP1A1 protein]] (PMID 18078826)
- U 0126 promotes the reaction [Lead results in increased expression of CYP1A1 mRNA] (PMID 18078826)
- [lead acetate results in increased abundance of Lead] which results in decreased methylation of CYP26C1 promoter (PMID 33445541)
- [lead acetate results in increased abundance of Lead] which results in increased methylation of DENND3 exon (PMID 33445541)
- [lead acetate results in increased abundance of Lead] which results in increased methylation of DENND3 intron (PMID 33445541)
- [[lead acetate results in increased abundance of Lead] co-treated with [sodium arsenite results in increased abundance of Arsenic]] results in decreased expression of DHCR7 mRNA (PMID 38157908)
- [[lead acetate results in increased abundance of Lead] co-treated with [sodium arsenite results in increased abundance of Arsenic]] results in decreased expression of DHCR7 protein (PMID 38157908)
- icaritin inhibits the reaction [[lead nitrate results in increased abundance of Lead] which results in increased expression of DKK1 mRNA] (PMID 30731080)
- icaritin inhibits the reaction [[lead nitrate results in increased abundance of Lead] which results in increased expression of DKK1 protein] (PMID 30731080)
- [lead nitrate results in increased abundance of Lead] which results in increased expression of DKK1 mRNA (PMID 30731080)
- [lead nitrate results in increased abundance of Lead] which results in increased expression of DKK1 protein (PMID 30731080)
- fisetin inhibits the reaction [Lead results in decreased expression of DLG4 protein] (PMID 31539617)
- [lead acetate results in increased abundance of Lead] which results in decreased expression of DLG4 mRNA (PMID 26660114)
- [lead acetate results in increased abundance of Lead] which results in decreased expression of DLG4 protein (PMID 26660114)
- [lead acetate results in increased abundance of Lead] which results in increased methylation of DLGAP2 intron (PMID 33445541)
- [lead acetate results in increased abundance of Lead] which results in decreased methylation of DNAH10 exon (PMID 33445541)
- [lead acetate results in increased abundance of Lead] which affects the expression of DNMT1 protein (PMID 29481626)
- [lead acetate results in increased abundance of Lead] which affects the expression of DNMT3A protein (PMID 29481626)
- [lead acetate results in increased abundance of Lead] which results in decreased methylation of DOCK4 intron (PMID 33445541)
- [[lead acetate results in increased abundance of Lead] co-treated with [sodium arsenite results in increased abundance of Arsenic]] results in increased expression of DRD2 protein (PMID 38157908)
- [lead acetate results in increased abundance of Lead] promotes the reaction [[sodium arsenite results in increased abundance of Arsenic] which results in decreased expression of EGLN1 mRNA] (PMID 38157908)
- [lead acetate results in increased abundance of Lead] promotes the reaction [[sodium arsenite results in increased abundance of Arsenic] which results in decreased expression of EGLN3 mRNA] (PMID 38157908)
- [[lead acetate results in increased abundance of Lead] co-treated with [sodium arsenite results in increased abundance of Arsenic]] results in decreased expression of ENO2 mRNA (PMID 38157908)
- [[lead acetate results in increased abundance of Lead] co-treated with [sodium arsenite results in increased abundance of Arsenic]] results in decreased expression of ENPP1 protein (PMID 38157908)
- [lead acetate results in increased abundance of Lead] which results in decreased methylation of ETV4 exon (PMID 33445541)
- [lead acetate results in increased abundance of Lead] which results in decreased expression of FABP9 protein (PMID 32142724)
- Dietary Fats promotes the reaction [Lead results in decreased expression of FOXP3 protein] (PMID 34742682)
- Lead promotes the reaction [Dietary Fats results in decreased expression of FOXP3 protein] (PMID 34742682)
- [lead acetate results in increased abundance of Lead] inhibits the reaction [[sodium arsenite results in increased abundance of Arsenic] which results in increased expression of FZD10 mRNA] (PMID 38157908)
- [lead acetate results in increased abundance of Lead] which results in increased expression of GALNT2 mRNA (PMID 33445541)
- [lead acetate results in increased abundance of Lead] which results in increased methylation of GALNT2 intron (PMID 33445541)
- [lead acetate results in increased abundance of Lead] which results in increased methylation of GALNT2 promoter (PMID 33445541)
- Dietary Fats promotes the reaction [Lead results in increased expression of GBP2 mRNA] (PMID 34742682)
- Lead promotes the reaction [Dietary Fats results in increased expression of GBP2 mRNA] (PMID 34742682)
- Dietary Fats promotes the reaction [Lead results in increased expression of GFAP mRNA] (PMID 34742682)
- Dietary Fats promotes the reaction [Lead results in increased expression of GFAP protein] (PMID 34742682)
- [lead acetate results in increased abundance of Lead] which results in increased expression of GFAP protein (PMID 25028260)
- Lead promotes the reaction [Dietary Fats results in increased expression of GFAP mRNA] (PMID 34742682)
- Lead promotes the reaction [Dietary Fats results in increased expression of GFAP protein] (PMID 34742682)
- Tretinoin inhibits the reaction [Dietary Fats promotes the reaction [Lead results in increased expression of GFAP protein]] (PMID 34742682)
- Tretinoin inhibits the reaction [Lead promotes the reaction [Dietary Fats results in increased expression of GFAP protein]] (PMID 34742682)
- Dietary Fats promotes the reaction [Lead results in increased expression of GGTA1 mRNA] (PMID 34742682)
- Lead promotes the reaction [Dietary Fats results in increased expression of GGTA1 mRNA] (PMID 34742682)
- [Quercetin co-treated with Lead] results in increased expression of GJA1 mRNA (PMID 32232643)
